# PSMF1
Organism: Homo sapiens
Identifier: Q92530
Protein name: Proteasome inhibitor PI31 subunit

Regulation collected from pathway and interaction resources:
TNKS (Poly [ADP-ribose] polymerase tankyrase-1) inhibits PSMF1 [SIGNOR; PMID 23622245]
TNKS2 (Poly [ADP-ribose] polymerase tankyrase-2) inhibits PSMF1 [SIGNOR; PMID 23622245]
Signalling regulators without a cited paper, each inhibits PSMF1: SNCA [Wang]
Small molecules without a cited paper, each acts on PSMF1: 11556711, 387447 [CancerDrugsDB]
Binding partners, no direction known: BEND7 [HPRD, SPIKE; PMID 16189514, 16713569]; CCDC85B [HPRD, SPIKE; PMID 16189514]; CD2BP2 [DOMINO, HPRD, LMPID, Lit-BM-17, SPIKE; PMID 16000308]; CTBP2 [HPRD, SPIKE; PMID 16189514, 16713569]; FBXO7 [HINT, IntAct, Lit-BM-17; PMID 18495667, 25910212, 26496610, 27497298, 33961781, 25416956, 31515488]; HOOK2 [HPRD, SPIKE; PMID 16189514, 16713569]; KHDRBS3 [HPRD, SPIKE; PMID 16189514, 16713569]; MAGEA11 [HPRD, SPIKE; PMID 16189514, 16713569]; MIEF2 [HPRD, SPIKE; PMID 16189514, 16713569]; NUDT21 [HPRD, SPIKE; PMID 16189514, 16713569]; PDLIM7 [HPRD, SPIKE; PMID 16189514, 16713569]; PSMA2 [HINT, Wang; PMID 33961781, 35271311]; PSMA4 [HINT, Wang; PMID 33961781, 35271311]; PSMA5 [HINT, Wang; PMID 33961781, 35271311]; PSMA7 [HINT, IntAct, Wang; PMID 33961781, 35271311, 21988832]; PSMB1 [HINT, Wang; PMID 33961781, 35271311]; QKI [HPRD, SPIKE; PMID 16713569]; RBFOX1 [Lit-BM-17, SPIKE; PMID 16713569]; RBMX [HPRD, SPIKE; PMID 16189514, 16713569]; RHOXF2 [HPRD, SPIKE; PMID 16189514]; RNF126 [HPRD, SPIKE; PMID 16189514, 16713569]; TRAF2 [HPRD, SPIKE; PMID 16189514, 16713569]

Intercellular roles and location: intracellular